CLCA3P (Homo sapiens): relations recorded in Comparative Toxicogenomics Database

CLCA3P is affected by Resveratrol [PMID 23557933]; benzo[a]pyrene [PMID 17879257]; fenfluramine [PMID 22140631]; zoledronic acid [PMID 24714768].